2-Oxoglutaryl-CoA + H2O <=> 2-Oxoglutarate + CoA
KEGG reaction R10210

## Equation
2-Oxoglutaryl-CoA + H2O <=> 2-Oxoglutarate + CoA

## Compounds
- H2O (C00001, H2O)
- CoA (C00010, C21H36N7O16P3S)
- 2-Oxoglutarate (C00026, C5H6O5)
- 2-Oxoglutaryl-CoA (C20447, C26H40N7O20P3S)

## Substrate-product pairs
- CoA / 2-Oxoglutaryl-CoA (RC00004)
- 2-Oxoglutarate / 2-Oxoglutaryl-CoA (RC01903)

## Pathways
- Furfural degradation (map00365)
- Metabolic pathways (map01100)
- Microbial metabolism in diverse environments (map01120)

## Orthologs
- 2-oxoglutaroyl-CoA hydrolase (hmfE, K16880)

## Comment
- 2-oxoglutaroyl-CoA hydrolase
